# BCKDK (branched chain keto acid dehydrogenase kinase)

Organism: Homo sapiens
Source: PhosphoSitePlus kinase-substrate dataset
Notation: residue and position, then seven residues on each side, with modifiable residues in lower case

Substrates (2):
- BCKDHA (branched chain keto acid dehydrogenase E1 subunit alpha): S347 DDssAyRsVDEVNyW in E1_dh (in vitro, rat kinase); S337 TYRIGHHstsDDssA in E1_dh (in vitro, rat kinase)
- BCKDHB (branched chain keto acid dehydrogenase E1 subunit beta): S318 DVDTICKsVIKTGRL in Transketolase_C (in vitro, rat kinase)
